MNXR207300: reaction in the MetaNetX namespace

Reaction: hydrogencarbonate [side 1] + prostaglandin-g2 [side 2] + glutathione [side 1] = hydrogencarbonate [side 2] + prostaglandin-g2 [side 1] + glutathione [side 2]
Mass and charge balanced. Transport between compartments.
Compounds:
- hydrogencarbonate (MNXM1094693; chebi:17544), CHO3, charge -1, SMILES [H]OC(=O)[O-]
- prostaglandin-g2 (MNXM1560470; vmhM:HC02217), C20H31O6, charge -1, SMILES CCCCC[C@@H](/C=C\[C@@H]1[C@@H](C/C=C/CCCC(=O)[O-])[C@@H]2C[C@H]1OO2)OO
- glutathione (MNXM490899; chebi:57925), C10H16N3O6S, charge -1, SMILES [NH3+][C@@H](CCC(=O)N[C@@H](CS)C(=O)NCC(=O)[O-])C(=O)[O-]

The same reaction in each source database:
- VMH r2333: Bicarbonate [cytosol] + Reduced glutathione [cytosol] + prostaglandin-g2 [extracellular] => Bicarbonate [extracellular] + Reduced glutathione [extracellular] + prostaglandin-g2 [cytosol]
